Pathway figure: Origins of Metastatic Traits.
Paper: Origins of Metastatic Traits. Sakari Vanharanta, et al. Cancer Cell. ;24(4):410-421. PMC3998120, Figure 4
Candidate Homo sapiens genes, from OCR of the figure and alias matching: VCAM1, SRC, CXCR4, VEGFA, CYTIP

Caption: (A) Metastatic traits acquired by a quantitative gain in pathway output. Amplification of the signaling capacity of cell survival and proliferation pathways provides survival and stemness advantages to disseminated cancer cells. In this case, the level of metastatic fitness is proportional to the robustness of the signaling pathway. In primary tumors with a relatively high abundance of growth and survival signals, the signaling capacity of oncogenic pathways such as PI3K, Notch, and Wnt, is sufficient to support tumor growth. However, for disseminated cancer cells reaching distant tissue microenvironment where pathway-activating signals are scarce, the signaling capacity of these pathways is not sufficient for survival. The traits selected under such pressure include the expression of components that amplify the signaling capacity of the pathway in response to limiting levels of pathway activators in the host microenvironment. In triple-negative breast cancer examples include VCAM-1 and SRC as amplifiers of the PI3K pathway in cancer cells reaching the lungs or the bone marrow, respectively, whereas Tenascin C and Periostin act as amplifiers of the WNT and NOTCH pathways in cancer cells reaching the lungs.(B) Metastatic traits acquired by a qualitative expansion of pathway output. Tumor-initiating pathways may additionally provide prometastatic traits by gaining access to subsets of target genes that enhance the homing of disseminated cancer cells to sites of survival. In this case, the level of meta-static fitness is not linearly proportional to the signaling strength of the pathway but depends of the pathway activating an additional set of effectors. One example is provided by the expansion of target genes that the HIF pathway activates in renal cell carcinoma as a result of epigenetic modifications that open the gene promoters to access by activated HIF.
